Reaction class: C1a-C2a:*-*:C2b-C2b; C1y-C8y:*-*:C1a+C2y+C8y-C1a+C8y+C8y
KEGG reaction class RC03464 (atom-type changes at the reaction centre, the different atoms and the matched atoms)

[Substrate-product pairs]
* Divinyl chlorophyllide a / Bacteriochlorophyllide g

[Reactions]
* Bacteriochlorophyllide g + 2 Oxidized ferredoxin + ADP + Orthophosphate <=> Divinyl chlorophyllide a + 2 Reduced ferredoxin + ATP + H2O + 2 H+ (R11531)
